MNXR143340: RE2899

Reaction: L-dehydroascorbic acid (MNXM1108062) + (R)-dihydrolipoate (MNXM1370825) = (R)-lipoate (MNXM1371179) + H(+) (MNXM1) + L-ascorbate (MNXM727871)
Mass and charge balanced.

The same reaction in each source database:
- BiGG RE2899C (RE2899): Lipoate + L-Ascorbate = Dehydroascorbate + Dihydrolipoate
- VMH RE2899C: dehydroascorbide(1-) + dihydrolipoate => L-ascorbate + lipoate
